Relations of Homo sapiens SEC63 in Comparative Toxicogenomics Database, through Pathway Commons
Gene-to-gene relations here were derived automatically, often by joining two papers through a shared chemical. They need not mean that one gene acts on the other.

SEC63 has its expression controlled by INS [PMID 28628672].
SEC63 has its state changed by OGA.
SEC63 is affected by 3-isobutyl-1-methyl-7H-xanthine [PMID 28628672]; 4,4'-sulfonyldiphenol [PMID 34186270]; Bisphenol B [PMID 34186270]; FR900359 [PMID 37730182]; Resveratrol [PMID 23557933]; Vitamin E [PMID 19244175]; aflatoxin B1 [PMID 19770486, 21641981]; aflatoxin M1 [PMID 30928695]; aristolochic acid A [PMID 33212167]; benzatropine [PMID 34122009]; bisphenol A [PMID 28628672, 37567409]; bisphenol F [PMID 34186270]; butanal [PMID 26079696]; caffeine [PMID 35688186]; clozapine [PMID 34122009]; copper(II) sulfate [PMID 19549813]; cyclosporin A [PMID 20106945, 21632981, 25270620, 25562108, 27989131]; dexamethasone [PMID 28628672]; disodium selenite [PMID 18175754]; doxorubicin [PMID 29803840]; enzyme inhibitor [PMID 23301498]; formaldehyde [PMID 23649840]; haloperidol [PMID 34122009]; indometacin [PMID 16984733, 28628672]; ivermectin [PMID 32959892].
SEC63 is affected by menadione [PMID 20044591]; okadaic acid [PMID 28939011]; ribonucleotide; sodium arsenite [PMID 28595984, 34032870]; sunitinib [PMID 31533062]; thapsigargin [PMID 22378314]; tunicamycin [PMID 22378314, 29453283]; valproic acid [PMID 21427059, 23179753].